sja-miR-1
Homo sapiens, miRTarBase

Content: experimentally tested microRNA to target interactions; genes are those of the organism named

Repressed targets with strong evidence (1):
- SFRP1 (secreted frizzled related protein 1): Luciferase reporter assay, Western blotting, qRT-PCR; PMID 32232014
